S-(N,N-diethylaminoethyl) isobutyl methylphosphothiolate
Cavia, Comparative Toxicogenomics Database, MeSH C451779

S-(N,N-diethylaminoethyl) isobutyl methylphosphothiolate results in decreased activity of protein:
- ACHE (PMID 20888357)

Interactions in context:
- N,N'-monomethylenebis(pyridiniumaldoxime) inhibits the reaction [S-(N,N-diethylaminoethyl) isobutyl methylphosphothiolate results in decreased activity of ACHE protein] (PMID 20888357)
